L-arginine biosynthesis in Klebsiella variicola (strain 342) (Klebsiella pneumoniae)

Class: Amino-acid biosynthesis

Regulator: Arginine repressor, gene argR (KPK_0475), UniProt B5XSQ5
  Location: Cytoplasm
  Function: Regulates arginine biosynthesis genes.

Sub-pathway: L-ornithine from N(2)-acetyl-L-ornithine (linear)
Step 1 of 1: Acetylornithine deacetylase, gene argE (KPK_5435), UniProt B5XZ19, EC 3.5.1.16
  N(2)-acetyl-L-ornithine + H2O = L-ornithine + acetate [RHEA:15941]
  Cofactors: Zn(2+), Co(2+), glutathione
  Location: Cytoplasm
  Function: Catalyzes the hydrolysis of the amide bond of N(2)-acetylated L-amino acids. Cleaves the acetyl group from N-acetyl-L-ornithine to form L-ornithine, an intermediate in L-arginine biosynthesis pathway, and a branchpoint in the synthesis of polyamines.
  Evidence for the pathway: by sequence model

Sub-pathway: L-arginine from L-ornithine and carbamoyl phosphate
Step 2 of 3: Argininosuccinate synthase, gene argG (KPK_0542), UniProt B5XSX1, EC 6.3.4.5
  L-citrulline + L-aspartate + ATP = 2-(N(omega)-L-arginino)succinate + AMP + diphosphate + H(+) [RHEA:10932]
  Location: Cytoplasm
  Evidence for the pathway: by sequence model
Step 3 of 3: Argininosuccinate lyase, gene argH (KPK_5432), UniProt B5XZ16, EC 4.3.2.1
  2-(N(omega)-L-arginino)succinate = fumarate + L-arginine [RHEA:24020]
  Location: Cytoplasm
  Evidence for the pathway: by sequence model

Sub-pathway: N(2)-acetyl-L-ornithine from L-glutamate
Step 2 of 4: Acetylglutamate kinase, gene argB (KPK_5433), UniProt B5XZ17, EC 2.7.2.8
  N-acetyl-L-glutamate + ATP = N-acetyl-L-glutamyl 5-phosphate + ADP [RHEA:14629]
  Location: Cytoplasm
  Function: Catalyzes the ATP-dependent phosphorylation of N-acetyl-L-glutamate.
  Evidence for the pathway: by sequence model
